ModelSEED biochemistry: EC 2.7.7 (part 1 of 3)

295 reactions.

ATP + L-Serine + H+ <=> PPi + (L-Seryl)adenylate
  ENTF-RXN.c, rxn00418; EC 2.7.7.-; MetaCyc ENTF-RXN; BiGG SERAS, SERASr; Rhea 28570, 28571, 28572, 28573; also called (L-seryl)adenylate synthase
PPi + UDPgalacturonate <=> UTP + H+ + D-Galacturonate 1-phosphate
  UTP:1-Phospho-alpha-D-galacturonate uridylyltransferase, rxn01909; EC 2.7.7.-; dG'0 -0.6 +/- 0.0 kcal/mol (openTECR); KEGG R02634; MetaCyc RXN-3; also called UDP-D-galacturonate pyrophospholylase
Phosphate + GDP-L-galactose <=> GDP + H+ + L-Galactose 1-phosphate
  R07678, rxn07493; EC 2.7.7.-, 2.7.7.69; dG'0 -3.5 +/- 1.5 kcal/mol (dGPredictor); KEGG R07678; Rhea 27698, 27699, 27700, 27701; also called RXNQT-4141
CTP + H+ + Glycerol 2-phosphate <=> PPi + CDP-2-glycerol
  glycerol-2-phosphate cytidylyltransfrase, rxn22069; EC 2.7.7.-; dG'0 -3.0 +/- 0.5 kcal/mol (eQuilibrator); MetaCyc RXN-11711
Glucose-1-phosphate + Nucleoside-Triphosphates <=> PPi + NDP-alpha-D-glucoses
  glucose-1-phosphate nucleotidyltransferase, rxn22294; EC 2.7.7.-; MetaCyc RXN-11988
CTP + H+ + D-Xylulose5-phosphate <=> PPi + CDP-D-xylulose
  D-xylulose-5-phosphate cytidylyltransferase, rxn23390; EC 2.7.7.-; dG'0 -2.4 +/- 0.5 kcal/mol (eQuilibrator); MetaCyc RXN-13104
ATP + coenzyme F420-2 => PPi + F390-A
  RXN-9385.c, rxn25532; EC 2.7.7.M12; MetaCyc RXN-9385
Single-Stranded-DNAs <=> Short-RNA-Fragments
  RXN0-5021.c, rxn26088; EC 2.7.7.-; MetaCyc RXN0-5021; not balanced as written (MI:C:-5/H:-7/O:-3/P:-1/R:-1|CI:1)
IS30-Insertion-Sequences <=> IS30-with-Integrated-Transposon
  RXN0-5131.c, rxn26122; EC 2.7.7.-; MetaCyc RXN0-5131; not balanced as written (CPDFORMERROR)
2 ATP + H+ <=> PPi + AppppA
  RXN0-5208.c, rxn26140; EC 2.7.7.-; dG'0 -1.7 +/- 1.8 kcal/mol (dGPredictor); MetaCyc RXN0-5208; Rhea 34935, 34936, 34937, 34938
2 ATP + H+ <=> PPi + AppppA
  RXN0-5208.e, rxn26141; EC 2.7.7.-; dG'0 -1.7 +/- 1.8 kcal/mol (dGPredictor); MetaCyc RXN0-5208; Rhea 34935, 34936, 34937, 34938; obsolete duplicate of rxn26140
ATP + ADP + H+ <=> PPi + ApppA
  RXN0-5209.c, rxn26142; EC 2.7.7.-; dG'0 -1.7 +/- 1.8 kcal/mol (dGPredictor); MetaCyc RXN0-5209
ADP + TPP <=> Phosphate + AThTP
  RXN0-5291.c, rxn26301; EC 2.7.7.-; dG'0 3.3 +/- 1.5 kcal/mol (dGPredictor); MetaCyc RXN0-5291; Rhea 35243, 35244, 35245, 35246
CTP + H+ + Phosphodimethylethanolamine <=> PPi + CDP-N-dimethylethanolamine
  RXN4FS-3.c, rxn26772; EC 2.7.7.-; dG'0 -3.0 +/- 0.5 kcal/mol (eQuilibrator); MetaCyc RXN4FS-3
PPi + UDPgalacturonate <=> UTP + H+ + D-Galacturonate 1-phosphate
  UTP:1-Phospho-alpha-D-galacturonate uridylyltransferase, rxn32069; EC 2.7.7.-; dG'0 -0.6 +/- 0.0 kcal/mol (openTECR); KEGG R02634; MetaCyc RXN-3; also called UDP-D-galacturonate pyrophospholylase; obsolete duplicate of rxn01909, rxn32071, rxn32072, rxn32078
PPi + UDPgalacturonate <=> UTP + H+ + D-Galacturonate 1-phosphate
  UTP:1-Phospho-alpha-D-galacturonate uridylyltransferase, rxn32071; EC 2.7.7.-; dG'0 -0.6 +/- 0.0 kcal/mol (openTECR); KEGG R02634; MetaCyc RXN-3; also called UDP-D-galacturonate pyrophospholylase; obsolete duplicate of rxn01909, rxn32069, rxn32072, rxn32078
PPi + UDPgalacturonate <=> UTP + H+ + D-Galacturonate 1-phosphate
  UTP:1-Phospho-alpha-D-galacturonate uridylyltransferase, rxn32072; EC 2.7.7.-; dG'0 -0.6 +/- 0.0 kcal/mol (openTECR); KEGG R02634; MetaCyc RXN-3; also called UDP-D-galacturonate pyrophospholylase; obsolete duplicate of rxn01909, rxn32069, rxn32071, rxn32078
PPi + UDPgalacturonate <=> UTP + H+ + D-Galacturonate 1-phosphate
  UTP:1-Phospho-alpha-D-galacturonate uridylyltransferase, rxn32078; EC 2.7.7.-; dG'0 -0.6 +/- 0.0 kcal/mol (openTECR); KEGG R02634; MetaCyc RXN-3; also called UDP-D-galacturonate pyrophospholylase; obsolete duplicate of rxn01909, rxn32069, rxn32071, rxn32072
Phosphate + GDP-L-galactose <=> GDP + H+ + L-Galactose 1-phosphate
  RXNQT-4141, rxn32841; EC 2.7.7.-, 2.7.7.69; dG'0 -3.5 +/- 1.5 kcal/mol (dGPredictor); KEGG R07678; Rhea 27698, 27699, 27700, 27701; obsolete duplicate of rxn07493
Ribonucleoside-Triphosphates + Single-Stranded-DNAs <=> 2 PPi + ssDNA-RNA-primer-hybrid
  unnamed reaction, rxn44535; EC 2.7.7.af; MetaCyc RXN0-5021; not balanced as written (MI:C:10/H:16/O:26/P:6/R:2|CI:-8)
ATP + H+ + 3,4-AHBA <=> PPi + 3-amino-4-hydroxybenzoate-adenylate
  unnamed reaction, rxn45848; EC 2.7.7.M8; MetaCyc RXN-17361
ATP + H+ + Nicotinamide ribonucleotide <=> NAD + PPi
  ATP:nicotinamide-nucleotide adenylyltransferase, rxn00105; EC 2.7.7.1, 2.7.7.18; dG'0 0.6 +/- 0.0 kcal/mol (openTECR); KEGG R00137; MetaCyc 2.7.7.1-RXN; BiGG NMNAT, NMNATm, NMNATr, YLR328W_3; Rhea 21360, 21361, 21362, 21363; also called ATP:NMN adenylyltransferase; NAD+ pyrophosphorylase; NMN adenylyltransferase; Nicotinamide-nucleotide adenylyltransferase
ATP + H+ + Nicotinate ribonucleotide <=> PPi + Deamido-NAD
  ATP:nicotinamide-nucleotide adenylyltransferase, rxn02155; EC 2.7.7.1, 2.7.7.18; dG'0 -2.1 +/- 1.8 kcal/mol (dGPredictor); KEGG R03005; MetaCyc NICONUCADENYLYLTRAN-RXN; BiGG NNAT, NNATm, NNATr, YLR328W_1, YLR328W_2; Rhea 22860, 22861, 22862, 22863; also called ATP:nicotinate-ribonucleotide adenylyltransferase; NaMN-ATase; Nicotinamide-nucleotide adenylyltransferase 1; Nicotinate-nucleotide adenylyltransferase
ATP + H+ + Nicotinate ribonucleotide <=> PPi + Deamido-NAD
  Nicotinamide-nucleotide adenylyltransferase 1, rxn30217; EC 2.7.7.1, 2.7.7.18; dG'0 -2.1 +/- 1.8 kcal/mol (dGPredictor); KEGG R03005; MetaCyc NICONUCADENYLYLTRAN-RXN; BiGG NNAT, NNATm, NNATr, YLR328W_1, YLR328W_2; Rhea 22860, 22861, 22862, 22863; also called ATP:nicotinamide-nucleotide adenylyltransferase; ATP:nicotinate-ribonucleotide adenylyltransferase; NaMN-ATase; Nicotinate-nucleotide adenylyltransferase; obsolete duplicate of rxn02155, rxn31945, rxn35310
ATP + H+ + Nicotinamide ribonucleotide <=> NAD + PPi
  Nicotinamide-nucleotide adenylyltransferase 1, rxn30218; EC 2.7.7.1, 2.7.7.18; dG'0 0.6 +/- 0.0 kcal/mol (openTECR); KEGG R00137; MetaCyc 2.7.7.1-RXN; BiGG NMNAT, NMNATm, NMNATr, YLR328W_3; Rhea 21360, 21361, 21362, 21363; also called ATP:NMN adenylyltransferase; ATP:nicotinamide-nucleotide adenylyltransferase; NAD+ pyrophosphorylase; NMN adenylyltransferase; obsolete duplicate of rxn00105, rxn31803, rxn31815, rxn31816, rxn35311
ATP + H+ + Nicotinamide ribonucleotide <=> NAD + PPi
  Nicotinamide-nucleotide adenylyltransferase, rxn31803; EC 2.7.7.1, 2.7.7.18; dG'0 0.6 +/- 0.0 kcal/mol (openTECR); KEGG R00137; MetaCyc 2.7.7.1-RXN; BiGG NMNAT, NMNATm, NMNATr, YLR328W_3; Rhea 21360, 21361, 21362, 21363; also called ATP:NMN adenylyltransferase; ATP:nicotinamide-nucleotide adenylyltransferase; NAD+ pyrophosphorylase; NMN adenylyltransferase; obsolete duplicate of rxn00105, rxn30218, rxn31815, rxn31816, rxn35311
ATP + H+ + Nicotinamide ribonucleotide <=> NAD + PPi
  Nicotinamide-nucleotide adenylyltransferase, rxn31815; EC 2.7.7.1, 2.7.7.18; dG'0 0.6 +/- 0.0 kcal/mol (openTECR); KEGG R00137; MetaCyc 2.7.7.1-RXN; BiGG NMNAT, NMNATm, NMNATr, YLR328W_3; Rhea 21360, 21361, 21362, 21363; also called ATP:NMN adenylyltransferase; ATP:nicotinamide-nucleotide adenylyltransferase; NAD+ pyrophosphorylase; NMN adenylyltransferase; obsolete duplicate of rxn00105, rxn30218, rxn31803, rxn31816, rxn35311
ATP + H+ + Nicotinamide ribonucleotide <=> NAD + PPi
  Nicotinamide-nucleotide adenylyltransferase, rxn31816; EC 2.7.7.1, 2.7.7.18; dG'0 0.6 +/- 0.0 kcal/mol (openTECR); KEGG R00137; MetaCyc 2.7.7.1-RXN; BiGG NMNAT, NMNATm, NMNATr, YLR328W_3; Rhea 21360, 21361, 21362, 21363; also called ATP:NMN adenylyltransferase; ATP:nicotinamide-nucleotide adenylyltransferase; NAD+ pyrophosphorylase; NMN adenylyltransferase; obsolete duplicate of rxn00105, rxn30218, rxn31803, rxn31815, rxn35311
ATP + H+ + Nicotinate ribonucleotide <=> PPi + Deamido-NAD
  Nicotinate-nucleotide adenylyltransferase, rxn31945; EC 2.7.7.1, 2.7.7.18; dG'0 -2.1 +/- 1.8 kcal/mol (dGPredictor); KEGG R03005; MetaCyc NICONUCADENYLYLTRAN-RXN; BiGG NNAT, NNATm, NNATr, YLR328W_1, YLR328W_2; Rhea 22860, 22861, 22862, 22863; also called ATP:nicotinamide-nucleotide adenylyltransferase; ATP:nicotinate-ribonucleotide adenylyltransferase; NaMN-ATase; Nicotinamide-nucleotide adenylyltransferase 1; obsolete duplicate of rxn02155, rxn30217, rxn35310
ATP + H+ + Nicotinate ribonucleotide <=> PPi + Deamido-NAD
  ATP:nicotinamide-nucleotide adenylyltransferase, nucleus, rxn35310; EC 2.7.7.1, 2.7.7.18; dG'0 -2.1 +/- 1.8 kcal/mol (dGPredictor); KEGG R03005; MetaCyc NICONUCADENYLYLTRAN-RXN; BiGG NNAT, NNATm, NNATr, YLR328W_1, YLR328W_2; Rhea 22860, 22861, 22862, 22863; also called ATP:nicotinamide-nucleotide adenylyltransferase; ATP:nicotinate-ribonucleotide adenylyltransferase; NaMN-ATase; Nicotinamide-nucleotide adenylyltransferase 1; obsolete duplicate of rxn02155, rxn30217, rxn31945
ATP + H+ + Nicotinamide ribonucleotide <=> NAD + PPi
  ATP:nicotinamide-nucleotide adenylyltransferase, nucleus, rxn35311; EC 2.7.7.1, 2.7.7.18; dG'0 0.6 +/- 0.0 kcal/mol (openTECR); KEGG R00137; MetaCyc 2.7.7.1-RXN; BiGG NMNAT, NMNATm, NMNATr, YLR328W_3; Rhea 21360, 21361, 21362, 21363; also called ATP:NMN adenylyltransferase; ATP:nicotinamide-nucleotide adenylyltransferase; NAD+ pyrophosphorylase; NMN adenylyltransferase; obsolete duplicate of rxn00105, rxn30218, rxn31803, rxn31815, rxn31816
ATP + FMN + H+ <=> PPi + FAD
  ATP:FMN adenylyltransferase, rxn00122; EC 2.7.7.2; KEGG R00161; MetaCyc FADSYN-RXN; BiGG FAD1, FMNAT, FMNATm, FMNATr, U80; Rhea 17237, 17238, 17239, 17240; also called FAD pyrophosphorylase; FAD synthetase; FADS; FMN adenylyltransferase
ATP + FMN + H+ <=> PPi + FAD
  FAD synthetase, rxn30210; EC 2.7.7.2; KEGG R00161; MetaCyc FADSYN-RXN; BiGG FAD1, FMNAT, FMNATm, FMNATr, U80; Rhea 17237, 17238, 17239, 17240; also called ATP:FMN adenylyltransferase; FAD pyrophosphorylase; FADS; FMN adenylyltransferase; obsolete duplicate of rxn00122, rxn33129
ATP + FMN + H+ <=> PPi + FAD
  FADSYN-RXN.d, rxn33129; EC 2.7.7.2; KEGG R00161; MetaCyc FADSYN-RXN; BiGG FAD1, FMNAT, FMNATm, FMNATr, U80; Rhea 17237, 17238, 17239, 17240; also called ATP:FMN adenylyltransferase; FAD pyrophosphorylase; FAD synthetase; FADS; obsolete duplicate of rxn00122, rxn30210
ATP + H+ + 8-demethyl-8-(dimethylamino)riboflavin 5'-phosphate <=> PPi + roseoflavin adenine dinucleotide
  unnamed reaction, rxn41081; EC 2.7.7.2; MetaCyc RXN-18511
ATP + H+ + Phosphopantetheine <=> PPi + Dephospho-CoA
  ATP:pantetheine-4'-phosphate adenylyltransferase, rxn02175; EC 2.7.7.3; KEGG R03035; MetaCyc PANTEPADENYLYLTRAN-RXN; BiGG PTPAT, PTPATi, PTPATim, U94, U95; Rhea 19801, 19802, 19803, 19804; also called 3'-dephospho-CoA pyrophosphorylase; Pantetheine-phosphate adenylyltransferase; Phospho-pantethiene adenylyltransferase; dephospho-CoA pyrophosphorylase
ATP + H+ + Phosphopantetheine <=> PPi + Dephospho-CoA
  Phospho-pantethiene adenylyltransferase, rxn30213; EC 2.7.7.3; KEGG R03035; MetaCyc PANTEPADENYLYLTRAN-RXN; BiGG PTPAT, PTPATi, PTPATim, U94, U95; Rhea 19801, 19802, 19803, 19804; also called 3'-dephospho-CoA pyrophosphorylase; ATP:pantetheine-4'-phosphate adenylyltransferase; Pantetheine-phosphate adenylyltransferase; dephospho-CoA pyrophosphorylase; obsolete duplicate of rxn02175, rxn32643
ATP + H+ + Phosphopantetheine <=> PPi + Dephospho-CoA
  Pantetheine-phosphate adenylyltransferase, rxn32643; EC 2.7.7.3; KEGG R03035; MetaCyc PANTEPADENYLYLTRAN-RXN; BiGG PTPAT, PTPATi, PTPATim, U94, U95; Rhea 19801, 19802, 19803, 19804; also called 3'-dephospho-CoA pyrophosphorylase; ATP:pantetheine-4'-phosphate adenylyltransferase; Phospho-pantethiene adenylyltransferase; dephospho-CoA pyrophosphorylase; obsolete duplicate of rxn02175, rxn30213
PPi + APS => ATP + Sulfate + H+
  ATP:sulfate adenylyltransferase, rxn00379; EC 2.7.7.4; dG'0 -11.3 +/- 0.5 kcal/mol (openTECR); KEGG R00529; MetaCyc SULFATE-ADENYLYLTRANS-RXN; BiGG MET3, SADT, SADT1r; Rhea 18133, 18134, 18135, 18136; also called ATP sulfurylase; ATP-sulfurylase; Sulfate adenylyltransferase; adenosine-5'-triphosphate sulfurylase
ATP + H+ + Selenate <=> PPi + Adenylylselenate
  ATP:selenate adenylyltransferase, rxn03373; EC 2.7.7.4; KEGG R04929; MetaCyc RXN-12720
ATP + H+ + Selenate <=> PPi + Adenylylselenate
  RXN-12720.d, rxn23129; EC 2.7.7.4; KEGG R04929; MetaCyc RXN-12720; also called ATP:selenate adenylyltransferase; obsolete duplicate of rxn03373
PPi + APS => ATP + Sulfate + H+
  sulfate adenylyltransferase, rxn27259; EC 2.7.7.4; dG'0 -11.3 +/- 0.5 kcal/mol (openTECR); KEGG R00529; MetaCyc SULFATE-ADENYLYLTRANS-RXN; BiGG MET3, SADT, SADT1r; Rhea 18133, 18134, 18135, 18136; also called ATP sulfurylase; ATP-sulfurylase; ATP:sulfate adenylyltransferase; adenosine-5'-triphosphate sulfurylase; obsolete duplicate of rxn00379, rxn33490
PPi + APS => ATP + Sulfate + H+
  Sulfate adenylyltransferase, rxn33490; EC 2.7.7.4; dG'0 -11.3 +/- 0.5 kcal/mol (openTECR); KEGG R00529; MetaCyc SULFATE-ADENYLYLTRANS-RXN; BiGG MET3, SADT, SADT1r; Rhea 18133, 18134, 18135, 18136; also called ATP sulfurylase; ATP-sulfurylase; ATP:sulfate adenylyltransferase; adenosine-5'-triphosphate sulfurylase; obsolete duplicate of rxn00379, rxn27259
Phosphate + APS => ADP + Sulfate + H+
  ADP:sulfate adenylyltransferase, rxn00380; EC 2.7.7.5; dG'0 -12.0 +/- 0.4 kcal/mol (eQuilibrator); KEGG R00530; MetaCyc SULFATE-ADENYLYLTRANSFERASE-ADP-RXN; BiGG APA1_3, SLFAT; Rhea 16529, 16530, 16531, 16532; also called ADP-sulfurylase; adenosine diphosphate sulfurylase; sulfate (adenosine diphosphate) adenylyltransferase; sulfate adenylyltransferase (ADP)
Phosphate + APS => ADP + Sulfate + H+
  sulfate adenylyltransferase (ADP), rxn27260; EC 2.7.7.5; dG'0 -12.0 +/- 0.4 kcal/mol (eQuilibrator); KEGG R00530; MetaCyc SULFATE-ADENYLYLTRANSFERASE-ADP-RXN; BiGG APA1_3, SLFAT; Rhea 16529, 16530, 16531, 16532; also called ADP-sulfurylase; ADP:sulfate adenylyltransferase; adenosine diphosphate sulfurylase; sulfate (adenosine diphosphate) adenylyltransferase; obsolete duplicate of rxn00380
PPi => dATP
  Deoxyadenosine 5'-triphosphate:DNA deoxynucleotidyltransferase (DNA-directed), rxn05816; EC 2.7.7.7; KEGG R00375; also called Deoxyadenosine 5'-triphosphate:DNA deoxynucleotidyltransferase; not balanced as written (MI:C:-10/H:-11/N:-5/O:-5/P:-1|CI:1)
PPi => dGTP
  Deoxyguanosine 5'-triphosphate:DNA deoxynucleotidyltransferase (DNA-directed), rxn05817; EC 2.7.7.7; KEGG R00376; also called Deoxyguanosine 5'-triphosphate:DNA deoxynucleotidyltransferase; not balanced as written (MI:C:-10/H:-11/N:-5/O:-6/P:-1|CI:1)
PPi => dCTP
  Deoxycytidine triphosphate:DNA deoxynucleotidyltransferase (DNA-directed), rxn05818; EC 2.7.7.7; KEGG R00377; also called Deoxycytidine triphosphate:DNA deoxynucleotidyltransferase; not balanced as written (MI:C:-9/H:-11/N:-3/O:-6/P:-1|CI:1)
PPi => TTP
  deoxythymidine triphosphate:DNA deoxynucleotidyltransferase (DNA-directed), rxn05819; EC 2.7.7.7; KEGG R00378; also called Thymidine triphosphate:DNA deoxynucleotidyltransferase; not balanced as written (MI:C:-10/H:-12/N:-2/O:-7/P:-1|CI:1)
Phosphate => ADP
  polyribonucleotide:phosphate adenylyltransferase, rxn05842; EC 2.7.7.8; dG'0 -91.8 +/- 1.6 kcal/mol (dGPredictor); KEGG R00437; also called Polyribonucleotide:orthophosphate nucleotidyltransferase; not balanced as written (MI:C:10/H:11/N:5/O:6/P:1|CI:-1)
Phosphate => UDP
  polyribonucleotide:phosphate uridylyltransferase, rxn05843; EC 2.7.7.8; KEGG R00438; also called Polyribonucleotide:orthophosphate nucleotidyltransferase; not balanced as written (MI:C:9/H:10/N:2/O:8/P:1|CI:-1)
Phosphate => GDP
  polyribonucleotide:phosphate guanylyltransferase, rxn05844; EC 2.7.7.8; KEGG R00439; also called Polyribonucleotide:orthophosphate nucleotidyltransferase; not balanced as written (MI:C:10/H:11/N:5/O:7/P:1|CI:-1)
Phosphate => CDP
  polyribonucleotide:phosphate cytidylyltransferase, rxn05845; EC 2.7.7.8; KEGG R00440; also called Polyribonucleotide:orthophosphate nucleotidyltransferase; not balanced as written (MI:C:9/H:11/N:3/O:7/P:1|CI:-1)
Phosphate <=> NDP
  polyribonucleotide:phosphate nucleotidyltransferase, rxn07227; EC 2.7.7.8; KEGG R07282, R07285; Rhea 10628, 10629, 10630, 10631; also called tRNA:phosphate nucleotidyltransferase; not balanced as written (MI:C:5/H:8/O:6/P:1/R:1)
Phosphate <=> Nucleoside-Diphosphates
  PNPase, rxn17714; EC 2.7.7.8; also called Polynucleotide phosphorylase; Polyribonucleotide nucleotidyltransferase; nucleoside diphosphate:polynucleotidyl transferase; polynucleotide phosphorylase; not balanced as written (MI:C:5/H:7/O:5/P:1/R:2)
Phosphate <=> Nucleoside-Diphosphates
  Polynucleotide phosphorylase, rxn27530; EC 2.7.7.8; also called PNPase; Polyribonucleotide nucleotidyltransferase; nucleoside diphosphate:polynucleotidyl transferase; polyribonucleotide nucleotidyltransferase; not balanced as written (MI:C:5/H:7/O:5/P:1/R:2); obsolete duplicate of rxn17714
UTP + H+ + Glucose-1-phosphate <=> PPi + UDP-glucose
  UTP:alpha-D-glucose-1-phosphate uridylyltransferase, rxn00213; EC 2.7.7.9; dG'0 0.7 +/- 0.4 kcal/mol (openTECR); KEGG R00289; MetaCyc GLUC1PURIDYLTRANS-RXN, RXN-11505, RXN-11988; BiGG GALU, GALUi, UGP1, YHL012W; Rhea 19889, 19890, 19891, 19892; also called UDP glucose pyrophosphorylase; UDPG phosphorylase; UDPG pyrophosphorylase; UTP-glucose-1-phosphate uridylyltransferase
UTP + H+ + Glucose-1-phosphate <=> PPi + UDP-GLUCOSE
  UDPG pyrophosphorylase, rxn19777; EC 2.7.7.9; dG'0 0.7 +/- 0.4 kcal/mol (openTECR); MetaCyc GLUC1PURIDYLTRANS-RXN; also called Glucose-1-phosphate uridylyltransferase; UDP glucose pyrophosphorylase; UDP-glucose diphosphorylase; UDP-glucose pyrophosphorylase
UTP + H+ + Glucose-1-phosphate <=> PPi + UDP-GLUCOSE
  UTP--glucose-1-phosphate uridylyltransferase, rxn27878; EC 2.7.7.9; dG'0 0.7 +/- 0.4 kcal/mol (openTECR); MetaCyc GLUC1PURIDYLTRANS-RXN; also called Glucose-1-phosphate uridylyltransferase; UDP glucose pyrophosphorylase; UDP-glucose diphosphorylase; UDP-glucose pyrophosphorylase; obsolete duplicate of rxn19777, rxn38116
50 Glucose-1-phosphate + 50 Uracil Triphosphate <=> 50 PPi + Starch + 50 Uracil Diphosphate
  UTP--glucose-1-phosphate uridylyltransferase., rxn33895; EC 2.7.7.9; not balanced as written (CPDFORMERROR)
Glucose-1-phosphate + Uracil Triphosphate <=> PPi + UDP-glucose
  UDP-Glucose Pyrophosphorylase, rxn33932; EC 2.7.7.9; not balanced as written (CPDFORMERROR)
UTP + H+ + Glucose-1-phosphate <=> PPi + UDP-GLUCOSE
  GLUC1PURIDYLTRANS-RXN.n, rxn38116; EC 2.7.7.9; dG'0 0.7 +/- 0.4 kcal/mol (openTECR); MetaCyc GLUC1PURIDYLTRANS-RXN; also called Glucose-1-phosphate uridylyltransferase; UDP glucose pyrophosphorylase; UDP-glucose diphosphorylase; UDP-glucose pyrophosphorylase; obsolete duplicate of rxn19777, rxn27878
UTP + H+ + Glucose-1-phosphate <=> PPi + UDP-glucose
  GLUC1PURIDYLTRANS-RXN.n.maizeexp.CPD-12575, rxn38117; EC 2.7.7.9; dG'0 0.7 +/- 0.4 kcal/mol (openTECR); KEGG R00289; MetaCyc GLUC1PURIDYLTRANS-RXN, RXN-11505, RXN-11988; BiGG GALU, GALUi, UGP1, YHL012W; Rhea 19889, 19890, 19891, 19892; also called UDP glucose pyrophosphorylase; UDPG phosphorylase; UDPG pyrophosphorylase; UTP-glucose-1-phosphate uridylyltransferase; obsolete duplicate of rxn00213
UTP + H+ + D-Galactose 1-phosphate <=> PPi + UDP-galactose
  UTP:alpha-D-galactose-1-phosphate uridylyltransferase, rxn00355; EC 2.7.7.10; dG'0 0.7 +/- 0.4 kcal/mol (openTECR); KEGG R00502; MetaCyc UTPHEXPURIDYLYLTRANS-RXN; BiGG GAL7_1, GALT, GALTi; also called Galactose-1-phosphate uridylyltransferase; UDPgalactose pyrophosphorylase; UTP--hexose-1-phosphate uridylyltransferase; UTP-hexose-1-phosphate uridylyltransferase
UTP + H+ + D-Galactose 1-phosphate <=> PPi + UDP-galactose
  Galactose-1-phosphate uridylyltransferase, rxn29945; EC 2.7.7.10; dG'0 0.7 +/- 0.4 kcal/mol (openTECR); KEGG R00502; MetaCyc UTPHEXPURIDYLYLTRANS-RXN; BiGG GAL7_1, GALT, GALTi; also called UDPgalactose pyrophosphorylase; UTP--hexose-1-phosphate uridylyltransferase; UTP-hexose-1-phosphate uridylyltransferase; UTP:alpha-D-galactose-1-phosphate uridylyltransferase; obsolete duplicate of rxn00355
UTP + H+ + D-Galactose 1-phosphate <=> PPi + UDP-D-galactopyranose
  unnamed reaction, rxn42452; EC 2.7.7.10, 2.7.7.64; dG'0 0.7 +/- 0.4 kcal/mol (openTECR); MetaCyc UTPHEXPURIDYLYLTRANS-RXN; Rhea 14209, 14210, 14211, 14212
UTP + H+ + alpha-D-Xylose 1-phosphate <=> PPi + UDP-xylose
  UTP:alpha-D-xylose-1-phosphate uridylyltransferase, rxn01074; EC 2.7.7.11; dG'0 0.6 +/- 1.5 kcal/mol (dGPredictor); KEGG R01471; MetaCyc 2.7.7.11-RXN, 2.7.7.64-RXN; Rhea 18389, 18390, 18391, 18392; also called UDP-xylose pyrophosphorylase; UTP-xylose-1-phosphate uridylyltransferase; uridine diphosphoxylose pyrophosphorylase; uridylyltransferase, xylose 1-phosphate
UDP-glucose + D-Galactose 1-phosphate <=> UDP-galactose + Glucose-1-phosphate
  UDP-glucose:alpha-D-galactose-1-phosphate uridylyltransferase, rxn00701; EC 2.7.7.12; dG'0 0.2 +/- 0.3 kcal/mol (openTECR); KEGG R00955; MetaCyc GALACTURIDYLYLTRANS-RXN; BiGG GAL7_2, UGLT; also called UDP-glucose-hexose-1-phosphate uridylyltransferase; UDPglucose--hexose-1-phosphate uridylyltransferase; UDPglucose:alpha-D-galactose-1-phosphate uridylyltransferase; hexose 1-phosphate uridyltransferase
D-Galactose 1-phosphate + UDP-GLUCOSE <=> UDP-galactose + Glucose-1-phosphate
  UDP-glucose:alpha-D-galactose-1-phosphate uridylyltransferase, rxn19753; EC 2.7.7.12; dG'0 0.2 +/- 0.3 kcal/mol (openTECR); MetaCyc GALACTURIDYLYLTRANS-RXN; also called Hexose-1-phosphate uridylyltransferase; UDP-glucose--hexose-1-phosphate uridylyltransferase; UDP-glucose-hexose-1-phosphate uridylyltransferase; Uridyl transferase
D-Galactose 1-phosphate + UDP-GLUCOSE <=> UDP-galactose + Glucose-1-phosphate
  Uridylyl removing enzyme, rxn27869; EC 2.7.7.12; dG'0 0.2 +/- 0.3 kcal/mol (openTECR); MetaCyc GALACTURIDYLYLTRANS-RXN; also called Hexose-1-phosphate uridylyltransferase; UDP-glucose--hexose-1-phosphate uridylyltransferase; UDP-glucose-hexose-1-phosphate uridylyltransferase; UDP-glucose:alpha-D-galactose-1-phosphate uridylyltransferase; obsolete duplicate of rxn19753
UDP-glucose + D-Galactose 1-phosphate <=> Glucose-1-phosphate + UDP-D-galactopyranose
  Hexose-1-phosphate uridylyltransferase, rxn37681; EC 2.7.7.12; MetaCyc GALACTURIDYLYLTRANS-RXN; Rhea 13989, 13990, 13991, 13992; also called Uridyl transferase; Uridylyl removing enzyme
GTP + H+ + D-Mannose1-phosphate <=> PPi + GDP-mannose
  GTP:alpha-D-mannose-1-phosphate guanylyltransferase, rxn00641; EC 2.7.7.13; dG'0 -0.6 +/- 0.0 kcal/mol (openTECR); KEGG R00885; MetaCyc 2.7.7.13-RXN; BiGG MAN1PT, PSA1; Rhea 15229, 15230, 15231, 15232; also called GDP-mannose pyrophosphorylase; GTP-mannose-1-phosphate guanylyltransferase; Mannose-1-phosphate guanyltransferase; Mannose-1-phosphate guanylyltransferase
GTP + H+ + D-Mannose1-phosphate <=> PPi + GDP-mannose
  Mannose-1-phosphate guanylyltransferase, rxn33633; EC 2.7.7.13; dG'0 -0.6 +/- 0.0 kcal/mol (openTECR); KEGG R00885; MetaCyc 2.7.7.13-RXN; BiGG MAN1PT, PSA1; Rhea 15229, 15230, 15231, 15232; also called GDP-mannose pyrophosphorylase; GTP-mannose-1-phosphate guanylyltransferase; GTP:alpha-D-mannose-1-phosphate guanylyltransferase; Mannose-1-phosphate guanyltransferase; obsolete duplicate of rxn00641
CTP + H+ + Phosphoethanolamine <=> PPi + CDPethanolamine
  CTP:ethanolamine-phosphate cytidylyltransferase, rxn01479; EC 2.7.7.14; dG'0 0.5 +/- 0.0 kcal/mol (openTECR); KEGG R02038; MetaCyc 2.7.7.14-RXN; BiGG MUQ1, PETHCT; Rhea 24592, 24593, 24594, 24595; also called CTP-phosphoethanolamine cytidylyltransferase; ET; Ethanolamine-phosphate cytidylyltransferase; ethanolamine phosphate cytidylyltransferase
CTP + Ciliatine <=> PPi + CMPciliatine
  CTP:ethanolamine-phosphate cytidylyltransferase, rxn02961; EC 2.7.7.14; KEGG R04247; MetaCyc RXN-21313
CTP + H+ + Phosphoethanolamine <=> PPi + CDPethanolamine
  ethanolamine-phosphate cytidylyltransferase, rxn17704; EC 2.7.7.14; dG'0 0.5 +/- 0.0 kcal/mol (openTECR); KEGG R02038; MetaCyc 2.7.7.14-RXN; BiGG MUQ1, PETHCT; Rhea 24592, 24593, 24594, 24595; also called CTP-phosphoethanolamine cytidylyltransferase; CTP:ethanolamine-phosphate cytidylyltransferase; ET; ethanolamine phosphate cytidylyltransferase; obsolete duplicate of rxn01479, rxn17705
CTP + H+ + Phosphoethanolamine <=> PPi + CDPethanolamine
  ethanolamine-phosphate cytidylyltransferase, rxn17705; EC 2.7.7.14; dG'0 0.5 +/- 0.0 kcal/mol (openTECR); KEGG R02038; MetaCyc 2.7.7.14-RXN; BiGG MUQ1, PETHCT; Rhea 24592, 24593, 24594, 24595; also called CTP-phosphoethanolamine cytidylyltransferase; CTP:ethanolamine-phosphate cytidylyltransferase; ET; ethanolamine phosphate cytidylyltransferase; obsolete duplicate of rxn01479, rxn17704
CTP + H+ + Phosphocholine <=> PPi + CDPcholine
  CTP:choline-phosphate cytidylyltransferase, rxn01380; EC 2.7.7.15; dG'0 1.0 +/- 0.0 kcal/mol (openTECR); KEGG R01890; MetaCyc 2.7.7.15-RXN; BiGG CHLPCTD, PCT1; Rhea 18997, 18998, 18999, 19000; also called CDP-choline pyrophosphorylase; CDP-choline synthetase; CTP-phosphocholine cytidylyltransferase; CTP:phosphorylcholine cytidylyltransferase
PPi + CMP-2-trimethylaminoethylphosphonate => CTP + 2-Trimethylaminoethylphosphonate
  CTP:choline-phosphate cytidylyltransferase, rxn01885; EC 2.7.7.15; KEGG R02590
CTP + H+ + Phosphocholine <=> PPi + CDPcholine
  Cholinephosphate cytidylyltransferase, rxn31777; EC 2.7.7.15; dG'0 1.0 +/- 0.0 kcal/mol (openTECR); KEGG R01890; MetaCyc 2.7.7.15-RXN; BiGG CHLPCTD, PCT1; Rhea 18997, 18998, 18999, 19000; also called CDP-choline pyrophosphorylase; CDP-choline synthetase; CTP-phosphocholine cytidylyltransferase; CTP:choline-phosphate cytidylyltransferase; obsolete duplicate of rxn01380
PPi => ATP
  ATP:polynucleotide adenylyltransferase, rxn05840; EC 2.7.7.19, 2.7.7.48, 2.7.7.6; dG'0 -88.5 +/- 1.6 kcal/mol (dGPredictor); KEGG R00435, R07284; MetaCyc POLYNUCLEOTIDE-ADENYLYLTRANSFERASE-RXN; also called AMP polynucleotidylexotransferase; ATP-polynucleotide adenylyltransferase; ATP:RNA adenylyltransferase; ATP:polynucleotidylexotransferase; not balanced as written (MI:C:-10/H:-11/N:-5/O:-6/P:-1|CI:1)
PPi => ATP
  POLYNUCLEOTIDE-ADENYLYLTRANSFERASE-RXN.n, rxn38266; EC 2.7.7.19, 2.7.7.48, 2.7.7.6; dG'0 -88.5 +/- 1.6 kcal/mol (dGPredictor); KEGG R00435, R07284; MetaCyc POLYNUCLEOTIDE-ADENYLYLTRANSFERASE-RXN; also called AMP polynucleotidylexotransferase; ATP-polynucleotide adenylyltransferase; ATP:RNA adenylyltransferase; ATP:polynucleotide adenylyltransferase; not balanced as written (MI:C:-10/H:-11/N:-5/O:-6/P:-1|CI:1); obsolete duplicate of rxn05840
CTP <=> PPi + tRNAs-with-CCA
  tRNA CCA-pyrophosphorylase, rxn29929; EC 2.7.7.21; also called tRNA CCA-diphosphorylase; tRNA cytidylyltransferase; not balanced as written (MI:C:19/H:24/N:8/O:14/P:2/R:1|CI:-1)
GDP + H+ + D-Mannose1-phosphate <=> Phosphate + GDP-mannose
  GDP:D-mannose-1-phosphate guanylyltransferase, rxn00640; EC 2.7.7.22; dG'0 3.5 +/- 1.5 kcal/mol (dGPredictor); KEGG R00883; MetaCyc MANNPGUANYLTRANGDP-RXN; BiGG MAN1PT2, MAN1PT2_r, MAN1PT2r; Rhea 12905, 12906, 12907, 12908; also called GDP mannose phosphorylase; GDP-mannose 1-phosphate guanylyltransferase; GDP:alpha-D-mannose-1-phosphate guanylyltransferase; guanosine diphosphate-mannose 1-phosphate guanylyltransferase
UTP + H+ + N-Acetyl-D-glucosamine1-phosphate <=> PPi + UDP-N-acetylglucosamine
  UTP:N-acetyl-alpha-D-glucosamine-1-phosphate uridylyltransferase, rxn00293; EC 2.7.7.23; dG'0 0.4 +/- 0.0 kcal/mol (openTECR); KEGG R00416; MetaCyc 2.7.7.64-RXN, NAG1P-URIDYLTRANS-RXN; BiGG UAGDP, UAGDPr; also called Acetylglucosamine 1-phosphate uridylyltransferase; GlmU uridylyltransferase; UDP-GlcNAc pyrophosphorylase; UDP-N-acetylglucosamine diphosphorylase
UTP + H+ + N-Acetyl-alpha-D-glucosamine 1-phosphate <=> PPi + UDP-N-acetylglucosamine
  N-acetylglucosamine-1-phosphate uridyltransferase, rxn28025; EC 2.7.7.23; dG'0 0.4 +/- 0.0 kcal/mol (openTECR); KEGG R00416; MetaCyc NAG1P-URIDYLTRANS-RXN; Rhea 13509, 13510, 13511, 13512; also called UDP-N-acetylglucosamine diphosphorylase; UDP-N-acetylglucosamine pyrophosphorylase
UTP + H+ + N-Acetyl-D-glucosamine1-phosphate <=> PPi + UDP-N-acetylglucosamine
  UDP-N-acetylglucosamine diphosphorylase, rxn30068; EC 2.7.7.23; dG'0 0.4 +/- 0.0 kcal/mol (openTECR); KEGG R00416; MetaCyc 2.7.7.64-RXN, NAG1P-URIDYLTRANS-RXN; BiGG UAGDP, UAGDPr; also called Acetylglucosamine 1-phosphate uridylyltransferase; GlmU uridylyltransferase; UDP-GlcNAc pyrophosphorylase; UDP-N-acetylglucosamine pyrophosphorylase; obsolete duplicate of rxn00293
UTP + N-acetyl-glucosamine-1-phosphate <=> PPi + UDP-N-acetylglucosamine
  UDP-N-acetylglucosamine pyrophosphorylase, rxn32390; EC 2.7.7.23; not balanced as written (CPDFORMERROR)